The inhibitory effects of THL and its active fraction EAS5 on the oncogenic signaling pathways in NB4 cells
Targeting PML-RARα and Oncogenic Signaling Pathways by Chinese Herbal Mixture Tien-Hsien Liquid in Acute Promyelocytic Leukemia NB4 Cells. Chih-Jung Yao, et al. Evid Based Complement Alternat Med. 2011;2011:984154. PMC3137877, Figure 9

Schematic illustration of the inhibitory effects of THL and its active fraction EAS5 on the oncogenic signaling pathways in NB4 cells. The arrow indicates promotion, and the T-shaped bar indicates repression. The dramatic inhibition on ERK pathway is indicated by a thicker T-shaped bar. The data of THL are presented in , and the data of EAS5 are presented in .
